Inhibition, Iodotyrosine deiodinase (IYD)
Key event 1152, AOP-Wiki

Level of organisation: Molecular
Cell type: eukaryotic cell
Component: process catalytic activity (GO:0003824), object iodotyrosine deiodinase 1 (human) (PR:Q6PHW0), action decreased
Downstream events: Decrease of Thyroidal iodide; Thyroxine (T4) in serum, Decreased
Taxa (evidence): African clawed frog, Amphibia (moderate), mammals (moderate)

Part of:
- Iodotyrosine deiodinase (IYD) inhibition leading to altered amphibian metamorphosis (AOP 188, as molecular initiating event)

Taxonomic applicability:
Taxonomic: According to the evaluation of the empirical taxonomic domain of applicability (tDOA) of an adverse outcome pathway network for thyroid hormone system disruption (THSD) by Haigis et al., 2023, the level of confidence for a linkage between IYD inhibition and reduced thyroid hormone (TH) levels was considered moderate for mammals and amphibians (Gaupale et al., 2009, Gnidehou et al., 2004, Green, 1971, Meinhold and Buchholz, 1983, Olker et al., 2018, 2021, 2022, Phatarphekar et al., 2014, Shimizu et al., 2013). This was supported by structural protein conservation analysis by Lalone et al., 2018 and Haigis et al., 2023. Structural protein conservation of mammalian, amphibian, fish, reptilian and avian IYD was found compared to the human (Homo sapiens) protein target using the U.S. Environmental Protection Agency’s Sequence Alignment to Predict Across Species Susceptibility (SeqAPASS v6.0; seqapass.epa.gov/seqapass/) tool, while acknowledging the potential existence of interspecies differences in conservation. No empirical evidence linking IYD inhibition to THSD was found for fish, reptiles and birds.

References:
Gaupale, T. C., Mathi, A. A., Ravikumar, A., and Bhargava, S. Y. (2009). Localization and enzyme activity of iodotyrosine dehalogenase 1 during metamorphosis of frog Microhyla ornata. Ann. NY Acad. Sci. 1163, 402–406.
Gnidehou, S., Caillou, B., Talbot, M., Ohayon, R., Kaniewski, J., Noël-Hudson, M., Morand, S., Agnangji, D., Sezan, A., Courtin, F., et al. (2004). Iodotyrosine dehalogenase 1 (DEHAL1) is a transmembrane protein involved in the recycling of iodide close to the thyroglobulin iodination site. FASEB J. 18, 1574–1576.
Green, W. L. (1971). Effects of 3-nitro- L-tyrosine on thyroid function in the rat: An experimental model for the dehalogenase defect. J. Clin. Invest. 50, 2474–2484.
Haigis A-C., Vergauwen L., LaLone C.A., Villeneuve D.L., O'Brien J.M., Knapen D. (2023). Cross-species applicability of an adverse outcome pathway network for thyroid hormone system disruption. Toxicol Sci. 195, 1-27.
Lalone, C. A., Villeneuve, D. L., Doering, J. A., Blackwell, B. R., Transue, T. R., Simmons, C. W., Swintek, J., Degitz, S. J., Williams, A. J., and Ankley, G. T. (2018). Evidence for cross species extrapolation of mammalian-based high-throughput screening assay results. Environ. Sci. Technol. 52, 13960–13971
Meinhold, H., and Buchholz, R. (1983). Effects of iodotyrosine deiodinase inhibition on serum concentrations and turnover of diiodotyrosine (DIT) and thyroxine (T4) in the rat. Acta Endocrinol. 103, 521–527.
Olker, J. H., Haselman, J. T., Kosian, P. A., Donnay, K. G., Korte, J. J., Blanksma, C., Hornung, M. W., and Degitz, S. J. (2018). Evaluating iodide recycling inhibition as a novel molecular initiating event for thyroid axis disruption in amphibians. Toxicol. Sci. 166, 318–331.
Olker, J. H., Korte, J. J., Denny, J. S., Haselman, J. T., Hartig, P. C., Cardon, M. C., Hornung, M. W., and Degitz, S. J. (2021). In vitro screening for chemical inhibition of the iodide recycling enzyme, iodotyrosine deiodinase. Toxicol. In Vitro 71, 105073.
Olker, J. H., Korte, J. J., Haselman, J. T., Hornung, M. W., and Degitz, S.J. (2022). Cross-species comparison of chemical inhibition of human and Xenopus iodotyrosine deiodinase. Aquat. Toxicol. 249, 106227.
Phatarphekar, A., Buss, J. M., and Rokita, S. E. (2014). Iodotyrosine deiodinase: A unique flavoprotein present in organisms of diverse phyla. Mol. Biosyst. 10, 86–92.
Shimizu, R., Yamaguchi, M., Uramaru, N., Kuroki, H., Ohta, S., Kitamura, S., and Sugihara, K. (2013). Structure-activity relationships of 44 halogenated compounds for iodotyrosine deiodinase-inhibitory activity. Toxicology 314, 22–29.